ZDB-PUB-201002-76
GO-CAM causal activity model. Organism: Danio rerio.
Gene products: otog

Activities:
1. activity of otog [mutant phenotype: PMID 32937099]
   is causally upstream of or within proprioception [mutant phenotype: PMID 32937099]